Organism: Synechococcus sp. (strain CC9902)

Sub-pathway: L-histidine from 5-phospho-alpha-D-ribose 1-diphosphate
Step 1 of 9: ATP phosphoribosyltransferase, gene hisG (Syncc9902_0880), UniProt Q3AYI1, EC 2.4.2.17
  1-(5-phospho-beta-D-ribosyl)-ATP + diphosphate = 5-phospho-alpha-D-ribose 1-diphosphate + ATP [RHEA:18473]
  Location: Cytoplasm
  Function: Catalyzes the condensation of ATP and 5-phosphoribose 1-diphosphate to form N'-(5'-phosphoribosyl)-ATP (PR-ATP). Has a crucial role in the pathway because the rate of histidine biosynthesis seems to be controlled primarily by regulation of HisG enzymatic activity.
  Evidence for the pathway: by sequence model
Step 1 of 9: ATP phosphoribosyltransferase regulatory subunit, gene hisZ (Syncc9902_1085), UniProt Q3AXX8
  Location: Cytoplasm
  Function: Required for the first step of histidine biosynthesis. May allow the feedback regulation of ATP phosphoribosyltransferase activity by histidine.
  Evidence for the pathway: by sequence model
Step 4 of 9: 1-(5-phosphoribosyl)-5-[(5-phosphoribosylamino)methylideneamino] imidazole-4-carboxamide isomerase, gene hisA (Syncc9902_0777), UniProt Q3AYT2, EC 5.3.1.16
  1-(5-phospho-beta-D-ribosyl)-5-[(5-phospho-beta-D-ribosylamino)methylideneamino]imidazole-4-carboxamide = 5-[(5-phospho-1-deoxy-D-ribulos-1-ylimino)methylamino]-1-(5-phospho-beta-D-ribosyl)imidazole-4-carboxamide [RHEA:15469]
  Location: Cytoplasm
  Evidence for the pathway: by sequence model
Step 5 of 9: Imidazole glycerol phosphate synthase subunit HisF, gene hisF (Syncc9902_1571), UniProt Q3AWY4, EC 4.3.2.10
  5-[(5-phospho-1-deoxy-D-ribulos-1-ylimino)methylamino]-1-(5-phospho-beta-D-ribosyl)imidazole-4-carboxamide + L-glutamine = D-erythro-1-(imidazol-4-yl)glycerol 3-phosphate + 5-amino-1-(5-phospho-beta-D-ribosyl)imidazole-4-carboxamide + L-glutamate + H(+) [RHEA:24793]
  Location: Cytoplasm
  Function: IGPS catalyzes the conversion of PRFAR and glutamine to IGP, AICAR and glutamate. The HisF subunit catalyzes the cyclization activity that produces IGP and AICAR from PRFAR using the ammonia provided by the HisH subunit.
  Evidence for the pathway: by sequence model
Step 5 of 9: Imidazole glycerol phosphate synthase subunit HisH, gene hisH (Syncc9902_0719), UniProt Q3AYZ0, EC 4.3.2.10, 3.5.1.2
  5-[(5-phospho-1-deoxy-D-ribulos-1-ylimino)methylamino]-1-(5-phospho-beta-D-ribosyl)imidazole-4-carboxamide + L-glutamine = D-erythro-1-(imidazol-4-yl)glycerol 3-phosphate + 5-amino-1-(5-phospho-beta-D-ribosyl)imidazole-4-carboxamide + L-glutamate + H(+) [RHEA:24793]
  L-glutamine + H2O = L-glutamate + NH4(+) [RHEA:15889]
  Location: Cytoplasm
  Function: IGPS catalyzes the conversion of PRFAR and glutamine to IGP, AICAR and glutamate. The HisH subunit catalyzes the hydrolysis of glutamine to glutamate and ammonia as part of the synthesis of IGP and AICAR. The resulting ammonia molecule is channeled to the active site of HisF.
  Evidence for the pathway: by sequence model
Step 6 of 9: Imidazoleglycerol-phosphate dehydratase, gene hisB (Syncc9902_0247), UniProt Q3B0A6, EC 4.2.1.19
  D-erythro-1-(imidazol-4-yl)glycerol 3-phosphate = 3-(imidazol-4-yl)-2-oxopropyl phosphate + H2O [RHEA:11040]
  Location: Cytoplasm
  Evidence for the pathway: by sequence model

Pathway: L-histidine biosynthesis (amino-acid biosynthesis) in Synechococcus sp. (strain CC9902).
